monomethylmonothioarsonic acid
Mus musculus, Comparative Toxicogenomics Database, MeSH C552934

Monomethylmonothioarsonic acid results in decreased expression of mRNA:
- Cyp1a1 (PMID 36893905)

Interactions in context:
- monomethylmonothioarsonic acid inhibits the reaction [Tetrachlorodibenzodioxin results in increased expression of CYP1A1 mRNA] (PMID 36893905)
- monomethylmonothioarsonic acid promotes the reaction [Tetrachlorodibenzodioxin results in increased expression of CYP1A1 protein] (PMID 36893905)
- monomethylmonothioarsonic acid promotes the reaction [Tetrachlorodibenzodioxin results in increased expression of CYP1A2 mRNA] (PMID 36893905)
- monomethylmonothioarsonic acid promotes the reaction [Tetrachlorodibenzodioxin results in increased expression of CYP1A2 protein] (PMID 36893905)
